(Cr(salprn)(H2O)2)ClO4
Homo sapiens, Comparative Toxicogenomics Database, MeSH C417305

(Cr(salprn)(H2O)2)ClO4 results in increased activity of protein:
- CASP3 (PMID 15124906)

Interactions in context:
- AG 1879 inhibits the reaction [(Cr(salprn)(H2O)2)ClO4 results in increased activity of CASP3 protein] (PMID 15124906)
